Pathway figure: Activation of the Wnt/Beta-catenin signaling pathway in the resistance to therapy in cancer by methylation
Paper: Role of DNA Methylation in the Resistance to Therapy in Solid Tumors. Susana Romero-Garcia, et al. Front Oncol. 2020;10:1152. PMC7426728, F1
Text mining of the figure suggests these Homo sapiens genes: LRP6, LRP5, GSK3B, APC, CTNNB1, DKK3, SFRP1, WIF1

Caption: Activation of the Wnt/β-catenin signaling pathway in the resistance to therapy in cancer by methylation. The canonical Wnt/ß-catenin pathway is activated by the binding of Wnt to the Frizzled receptor (Fzd). Then LRP is phosphorylated by casein kinase 1 (CK1α) and glycogen synthase kinase 3 beta (GSK3β) associated with tumor suppressor adenomatous polyposis coli (APC). LRP phosphorylation promotes the recruitment of disheveled proteins (DVL) to the plasma membrane, where they are polymerized and activated. DVL complex interacts with Axin, which inhibits the degradation of β-catenin and leads to its accumulation in the cytoplasm and translocation into the nucleus, where β-catenin promotes the activation of LEF/TCF transcription factors inducing the transcription of several genes. In the absence of Wnt, β-catenin is a target of the destruction complex conformed by Axin, CK1α, APC, and GSK-3β. CK1α and GSK-3β phosphorylate β-catenin, promoting its ubiquitination by the β-TrCP ubiquitin ligase and degradation through the proteasome. On the other hand, this figure shows some aberrantly methylated key genes that increase resistance to therapeutic agents and the dysregulation of the Wnt/β-catenin signaling pathway. These genes play an antagonist role in the Wnt pathway, for instance, Dickkopf-related protein (DKK3), secreted frizzled-related proteins (SFRP1, SFRP2), and WNT inhibitory factor-1 (WIF1), which are tumor suppressor genes and inhibit the signaling of Wnt to bind LRP5/6 receptors. , phosphorylation; ↑, increase; ↓, decrease,, methylation.
